octanoyl-CoA(4-) (Homo sapiens): relations recorded in HumanCyc
The pairs below are inferred automatically from reactions and complexes. Any citations are for those, not for the pair itself.

octanoyl-CoA(4-) is used to produce 3-oxodecanoyl-CoA(4-); O-octanoyl-L-carnitine [PMID 1735445, 1988962, 2355017, 6361812, 7892212, 20413428 and 1 more]; coenzyme A(4-) [PMID 1121274, 1679347, 1735445, 1988962, 2355017, 2669958 and 9 more].
octanoyl-CoA(4-) reacts with (R)-carnitine [PMID 1735445, 1988962, 2355017, 6361812, 7892212, 20413428 and 1 more]; acetyl-CoA(4-) [PMID 1121274, 1679347, 3194209, 6378901, 8241273].